Acetylxylan (cpd22295) in ModelSEED biochemistry

formula C24H28O25R2, charge -4; SMILES *O[C@@H]1OC[C@@H](O[C@@H]2OC[C@@H](O[C@@H]3OC[C@@H](O[C@@H]4OC[C@@H](O*)[C@H](OC(=O)[O-])[C@H]4OC(=O)[O-])[C@H](O)[C@H]3O)[C@H](OC(=O)[O-])[C@H]2O)[C@H](O)[C@H]1OC(=O)[O-]

MetaCyc Acetylxylan

Consumed in:
- H2O + Acetylxylan <=> Acetate + Xylans (rxn17778, EC 3.1.1.72)
- H2O + Acetylxylan <=> Acetate + 1-4-beta-Xylan (rxn60139)